EC 5.1.3.18: GDP-mannose 3,5-epimerase

Reaction catalysed:
- GDP-alpha-D-mannose = GDP-beta-L-gulose
- GDP-beta-L-gulose = GDP-beta-L-galactose
Comments:
- The enzyme catalyze the formation of the stable intermediate GDP-beta-L-gulose as well as GDP-beta-L-galactose.
- The reaction proceeds by C4' oxidation of GDP-alpha-D-mannose followed by epimerization of the C5' position to give GDP-beta-L-4-dehydro-gulose.
- This intermediate is either reduced to give GDP-beta-L-gulose or the C3' position is epimerized to give GDP-beta-L-4-dehydro-galactose, followed by C4' reduction to yield GDP-beta-L-galactose.
- Both products serve as intermediates in two different variants of plant L-ascorbate biosynthesis pathways.
Class: Isomerases (EC 5.-.-.-) > Racemases and epimerases (EC 5.1.-.-) > Acting on carbohydrates and derivatives (EC 5.1.3.-)
Rhea reactions: GDP-alpha-D-mannose = GDP-beta-L-gulose (RHEA:63800); GDP-beta-L-gulose = GDP-beta-L-galactose (RHEA:63804)
Cofactors recorded on its proteins: NAD(+) (4)
Pathways recorded on its proteins:
- Cofactor biosynthesis; L-ascorbate biosynthesis via GDP-alpha-D-mannose pathway; L-ascorbate from GDP-alpha-D-mannose (4)

Swiss-Prot proteins (4 in 3 organisms):
- Arabidopsis thaliana (Mouse-ear cress): At5g28840 (Q93VR3)
- Oryza sativa subsp. indica (Rice): OsI_032456 (A2Z7B3)
- Oryza sativa subsp. japonica (Rice): GME-1 (A3C4S4), GME-2 (Q2R1V8)
